a C52-alpha-meroacyl-[acp] (cpd28388) in ModelSEED biochemistry

formula C66H124N3O9PR2S, charge 0; SMILES *[NH2+][C@@H](COP(=O)([O-])OCC(C)(C)[C@@H](O)C(=O)NCCC(=O)NCCSC(=O)CCCCCCCCCCCCCCCCCC1CC1CCCCCCCCCCC1CC1CCCCCCCCCCCCCCCCCC)C(*)=O

Synonyms: cis-cis-19-31-dicyclopropyl-C52-ACPs

MetaCyc cis-cis-19-31-dicyclopropyl-C52-ACPs

Formed in:
- a cis,cis-delta19,31-C50:2-[acp] <=> a C52-alpha-meroacyl-[acp] (rxn26659, EC 2.1.1.-)
- 2 S-Adenosyl-L-methionine + a cis,cis-delta19,31-C50:2-[acp] <=> 2 S-Adenosyl-homocysteine + 2 H+ + a C52-alpha-meroacyl-[acp] (rxn44079)
Consumed in:
- ATP + a C52-alpha-meroacyl-[acp] <=> ADP + Phosphate + ACP + CPD1G-124 (rxn26646, EC 2.3.1.86)
- H2O + ATP + a C52-alpha-meroacyl-[acp] <=> PPi + ACP + CPD1G-124 (rxn42380)